Target: ABL proto-oncogene 1, non-receptor tyrosine kinase
Class: enzyme
Family: Abl family
Genes: human ABL1; mouse Abl1; rat Abl1

Ligands:
1. Approved drug: asciminib (allosteric modulator, negative; pIC50 8.6-9.5; human)
2. Approved drug: bosutinib (inhibitor, inhibition; pIC50 9.0; human; PMID 12543790)
3. Approved drug: dasatinib (inhibitor, inhibition; pKd 10.5; human; PMID 31539241)
4. Approved drug: dasatinib (inhibitor, inhibition; pIC50 9.6; human; PMID 23279183)
5. Approved drug: flumbatinib (inhibitor, inhibition; pIC50 8.9; human; PMID 20703259)
6. Approved drug: imatinib (inhibitor, inhibition; pIC50 6.7; human; PMID 17376680)
7. Approved drug: nilotinib (inhibitor, inhibition; pIC50 7.8; human; PMID 15930265)
8. Approved drug: olverembatinib (inhibitor, inhibition, non-selective; pKd 9.5; human; PMID 23301703)
9. Approved drug: olverembatinib (inhibitor, inhibition, non-selective; pIC50 9.5; human; PMID 23301703)
10. Approved drug: ponatinib (inhibitor, inhibition; pIC50 8.1; human; PMID 20513156)
11. embibatinib (allosteric modulator, inhibition; pIC50 9.4; human)
12. meribatinib (allosteric modulator, inhibition; pIC50 8.5; human)
13. meribatinib (allosteric modulator, inhibition; pIC50 8.9; human)
14. BO1 (inhibitor, inhibition; pKi 7.0-7.4; human; PMID 18078752, 20451394)
15. DDR1/2 inhibitor 5n (inhibitor, inhibition; pIC50 6.3; human; PMID 30075624)
16. GNF-5 (inhibitor, inhibition; pIC50 6.7; human; PMID 20072125)
17. KW-2449 (inhibitor, inhibition; pIC50 7.8; human; PMID 19541823)
18. PD-173955 (inhibitor, inhibition; pIC50 8.3; human; PMID 12154025)
19. PD-173955 (inhibitor, inhibition; pKd 9.2; human; PMID 22037378)
20. PP121 (inhibitor, inhibition; pIC50 7.7; human; PMID 18849971)
21. SIAIS178 (inhibitor, inhibition; pKd 9.5; human; PMID 31539241)
22. ZAK inhibitor 6p (inhibitor, inhibition; pIC50 8.4; human; PMID 31244114)
23. ZAK inhibitor 6p (inhibitor, inhibition; pKd 7.8; human; PMID 31244114)
24. bafetinib (inhibitor, inhibition; pIC50 7.6-8.2; human; PMID 17376680, 16105974)
25. compound 24 [PMID: 23441572] (inhibitor, inhibition; pIC50 9.3; human; PMID 23441572)
26. compound 2c [PMID: 24900538] (inhibitor, inhibition; pIC50 8.9; human; PMID 24900538)
27. compound 33a [PMID: 35944901] (inhibitor, inhibition; pIC50 7.4; human; PMID 35944901)
28. compound 33a [PMID: 35944901] (inhibitor, inhibition; pIC50 7.7; human; PMID 35944901)
29. compound 8h [PMID: 21561767] (inhibitor, inhibition; pIC50 9.7; human; PMID 21561767)
30. eCF506 (inhibitor, inhibition; pIC50 6.3; human; PMID 27115835)
31. pexmetinib (inhibitor, inhibition; pIC50 8.4; human; PMID 27287719)
32. rebastinib (inhibitor, inhibition; pIC50 9.1; human; PMID 21481795)
33. relcobatinib (inhibitor, inhibition; pIC50 7.4; human)
34. relcobatinib (inhibitor, inhibition; pIC50 7.9; human)
35. risvodetinib (inhibitor, inhibition; pIC50 7.3; human)
36. saracatinib (inhibitor, inhibition; pIC50 7.5; human; PMID 17064066)
37. vamotinib (inhibitor, inhibition; pIC50 9.3; human; PMID 25394714)
38. vodobatinib (inhibitor, inhibition; pIC50 6.8; human; PMID 31493432)
39. vodobatinib (inhibitor, inhibition; pIC50 8.1; human; PMID 31493432)
40. vodobatinib (inhibitor, inhibition; pIC50 8.2; human; PMID 31493432)